IolR1 regulon
Bacillus halodurans C-125, RegPrecise 3

Biological process: Inositol utilization
Regulator family: LacI
Regulator locus tag: BH2219
Regulog: IolR1 - Bacillales
Regulator type: Transcription factor
Regulation mode: repressor
Size: 6 genes in 2 operons
Method: comparative genomics reconstruction; positions are relative to the first gene's start codon

Regulated operons:
- BH3901-BH3900. Site: AGAAAGCGCTTAAC at -127 (score 5.1). Genes: BH3901: Inositol transport system sugar-binding protein; BH3900: Methyl-accepting chemotaxis protein.
- BH2222-yrbE-BH2220-iolR1. Sites: GGAAAGCGCTTACT at -118 (score 5.3); GTTAAGCGCTTAAC at -39 (score 5). Genes: BH2222: Na+:myo-inositol cotransporter; yrbE (BH2221): Predicted inositol derivative dehydrogenase; BH2220: Predicted inositol derivative dehydrogenase; iolR1 (BH2219): Transcriptional regulator of inositol utilization, LacI family.
